Curated lipid reactions of one Homo sapiens enzyme (SwissLipids):

1. Ganglioside GM1b (d18:1) + CMP-N-acetyl-beta-neuraminate => Ganglioside GD1a alpha (d18:1) + CMP(2-) + H+ (RHEA:41969)

This is ST6GALNAC3 (Alpha-N-acetylgalactosaminide alpha-2,6-sialyltransferase 3, Q8NDV1, 1), Homo sapiens.